5,10,15,20-tetrakis(N-methyl-4'-pyridyl)porphyrinato-iron(III)
Rattus norvegicus, Comparative Toxicogenomics Database, MeSH C492721

Interactions in context:
- 5,10,15,20-tetrakis(N-methyl-4'-pyridyl)porphyrinato-iron(III) inhibits the reaction [Cisplatin results in increased activity of CASP3 protein] (PMID 19038279)

Effects on cell and tissue processes:
- 5,10,15,20-tetrakis(N-methyl-4'-pyridyl)porphyrinato-iron(III) inhibits the reaction [Mevinphos affects nervous system process involved in regulation of systemic arterial blood pressure], in Cardiovascular System (PMID 15617736)
- 5,10,15,20-tetrakis(N-methyl-4'-pyridyl)porphyrinato-iron(III) inhibits the reaction [Mevinphos promotes the reaction [Peroxynitrous Acid results in increased peptidyl-tyrosine modification]], in Medulla Oblongata (PMID 15617736)
